Reaction: alpha-D-Glucosyl fluoride <-> F- + 1,5-Anhydro-D-fructose (SABIO-RK)
MetaNetX Reaction: MNXR133554

Gracilariopsis sp.: exo-(1->4)-alpha-D-glucan lyase (EC 4.2.2.13). Source: Detailed dissection of a new mechanism for glycoside cleavage: alpha-1,4-glucan lyase (PMID 14596624).
  - alpha-D-Glucosyl fluoride => F- + 1,5-Anhydro-D-fructose; pH 6, 30 °C; kcat 505 s^-1, kcat/Km(alpha-D-Glucosyl fluoride) 1.81e+04 M^-1 s^-1, Km(alpha-D-Glucosyl fluoride) 0.0279 M